Organism: Homo sapiens

Regulation collected from pathway and interaction resources:
- MYC (Myc proto-oncogene protein) activates [this gene product] [SPIKE; PMID 17093053]
- Signalling regulators without a cited paper, each activates [this gene product]: E2F1 [Wang]
- Signalling regulators without a cited paper, each acts on [this gene product]: RNASEL [PhosphoPoint]
- CDX2 (Homeobox protein CDX-2) induces transcription of [this gene product] [TRRUST, DoRothEA confidence D; PMID 22580340]
- FOXP3 (Forkhead box protein P3) regulates transcription of [this gene product] [HTRIdb; PMID 20554955]
- SP1 (Transcription factor Sp1) induces transcription of [this gene product] [TRRUST, DoRothEA confidence D; PMID 22580340]
- hsa-miR-508 targets the mRNA of [this gene product] [miRTarBase; PMID 38099479]
- Binding partners, no direction known: ATXN1 [HPRD, SPIKE; PMID 16713569]; BECN1 [SPIKE; PMID 20562859]; BIRC2 [HPRD, InnateDB, SPIKE; PMID 12865429, 16713569]; BIRC3 [HPRD, SPIKE; PMID 12865429, 16713569]; ETF1 [BioGRID, HINT, HPRD, IntAct, Lit-BM-17, SPIKE; PMID 35763353, 18256688, 19417105, 24335085, 25601755, 27863242, 35271311, 9712840, 9928949, 23091004, 16713569]; [this gene product] [HINT, HPRD; PMID 19417105, 9928949]; GSPT2 [HINT, HPRD; PMID 33961781, 35271311, 9712840]; PABPC1 [HINT, HPRD, Lit-BM-17, SPIKE; PMID 10358005, 18256688, 20418951, 35271311, 18056425, 14685257, 16713569]; UPF1 [HINT, SPIKE; PMID 18256688, 35271311]; XIAP [BioGRID, HINT, HPRD, InnateDB, SPIKE; PMID 26172506, 12865429, 16713569]

Intercellular roles and location: intracellular

Target: GSPT1
Identifier: P15170
Protein name: Eukaryotic peptide chain release factor GTP-binding subunit ERF3A